Curated chemical-gene interactions, Comparative Toxicogenomics Database
Organism: organism not stated

The compound results in decreased activity of protein:
- EGFR (PMID 12839940)

Compound: 4-((3-bromophenyl)amino)-6,7-dimethoxyquinazoline (MeSH C088860)
